MNXR192916: reaction in the MetaNetX namespace

Reaction: (3beta,9beta)-4alpha-demethyl-4alpha-formyl-9,19-cyclolanost-3-ol (MNXM1132199) + 2 a reduced b-type cytochrome (MNXM726611) + O2 (MNXM735438) = 2 an oxidized b-type cytochrome (MNXM726594) + (3beta,9beta)-4alpha-demethyl-4alpha-carboxy-9,19-cyclolanost-3-ol (MNXM819376) + H2O (WATER)
Not balanced or not checked.

The same reaction in each source database:
- MetaCyc RXN-21161: (3beta,9beta)-4alpha-demethyl-4alpha-formyl-9,19-cyclolanost-3-ol + dioxygen + 2 a ferrocytochrome b5 + H+ => (3beta,9beta)-4alpha-demethyl-4alpha-carboxy-9,19-cyclolanost-3-ol + H2O + 2 a ferricytochrome b5
